RHEA:50236: steroid 17alpha-monooxygenase

Enzyme classification: EC 1.14.14.19, steroid 17alpha-monooxygenase
Equation: pregnenolone + reduced [NADPH--hemoprotein reductase] + O2 = 17alpha-hydroxypregnenolone + oxidized [NADPH--hemoprotein reductase] + H2O + H(+)
Left side:
- pregnenolone: CHEBI:16581; formula C21H32O2, charge 0; SMILES CC(=O)[C@H]1CC[C@H]2[C@@H]3CC=C4C[C@@H](O)CC[C@]4(C)[C@H]3CC[C@]12C
- reduced [NADPH--hemoprotein reductase]: GENERIC:11964; reactive part FMNH2 (CHEBI:57618)
- O2 [dioxygen]: CHEBI:15379; formula O2, charge 0; SMILES O=O
Right side:
- 17alpha-hydroxypregnenolone [17α-hydroxypregnenolone]: CHEBI:28750; formula C21H32O3, charge 0; SMILES CC(=O)[C@@]1(O)CC[C@H]2[C@@H]3CC=C4C[C@@H](O)CC[C@]4(C)[C@H]3CC[C@@]21C
- oxidized [NADPH--hemoprotein reductase]: GENERIC:11965; reactive part FMN (CHEBI:58210)
- H2O [water]: CHEBI:15377; formula H2O, charge 0; SMILES O
- H(+) [hydron]: CHEBI:15378; formula H, charge 1; SMILES [H+]
Reaction SMILES (left to right): [H][C@@]12C/C=C3/C[C@@H](O)CC[C@]3(C)[C@@]1([H])CC[C@]1(C)[C@@H](C(C)=O)CC[C@@]21[H].CC1=C(C)C=C2C(=C1)NC1=C(NC(=O)NC1=O)N2C[C@H](O)[C@H](O)[C@H](O)COP(=O)([O-])[O-].O=O>>[H][C@@]12C/C=C3/C[C@@H](O)CC[C@]3(C)[C@@]1([H])CC[C@@]1(C)[C@@]2([H])CC[C@]1(O)C(C)=O.CC1=C(C)C=C2C(=C1)/N=C1/C(=O)[N-]C(=O)N=C1N2C[C@H](O)[C@H](O)[C@H](O)COP(=O)([O-])[O-].[H]O[H].[H+]
Status: approved, chemically balanced.
Gene Ontology function: GO:0004508 steroid 17-alpha-monooxygenase activity
Cross-references: MetaCyc RXN66-340; KEGG R03783
Specific form of: a C21-steroid + reduced [NADPH--hemoprotein reductase] + O2 = a 17alpha-hydroxy-C21-steroid + oxidized [NADPH--hemoprotein reductase] + H2O + H(+) (RHEA:65760)

Enzymes curated in Swiss-Prot (18 proteins, 18 organisms):
- Homo sapiens (Human): CYP17A1, Steroid 17-alpha-hydroxylase/17,20 lyase (P05093; physiological direction left-to-right; experimental; PMID:36640554, PMID:9452426)
- Mus musculus (Mouse): Cyp17a1, Steroid 17-alpha-hydroxylase/17,20 lyase (P27786; physiological direction left-to-right; experimental; PMID:36640554)
- Bison bison (American bison) (Bos bison): CYP17A1, Steroid 17-alpha-hydroxylase/17,20 lyase (Q9GMC7; physiological direction left-to-right; by similarity)
- Bos taurus (Bovine): CYP17A1, Steroid 17-alpha-hydroxylase/17,20 lyase (P05185; physiological direction left-to-right; by similarity)
- Capra hircus (Goat): CYP17A1, Steroid 17-alpha-hydroxylase/17,20 lyase (Q9N0U7; physiological direction left-to-right; by similarity)
- Cavia porcellus (Guinea pig): CYP17A1, Steroid 17-alpha-hydroxylase/17,20 lyase (Q64410; physiological direction left-to-right; by similarity)
- Equus caballus (Horse): CYP17A1, Steroid 17-alpha-hydroxylase/17,20 lyase (Q95328; physiological direction left-to-right; by similarity)
- Felis catus (Cat) (Felis silvestris catus): CYP17A1, Steroid 17-alpha-hydroxylase/17,20 lyase (Q9GMC8; physiological direction left-to-right; by similarity)
- Macaca fascicularis (Crab-eating macaque) (Cynomolgus monkey): CYP17A1, Steroid 17-alpha-hydroxylase/17,20 lyase (Q2XVA1; physiological direction left-to-right; by similarity)
- Macaca mulatta (Rhesus macaque): CYP17A1, Steroid 17-alpha-hydroxylase/17,20 lyase (Q8HYM9; physiological direction left-to-right; by similarity)
- Mesocricetus auratus (Golden hamster): CYP17A1, Steroid 17-alpha-hydroxylase/17,20 lyase (P70687; physiological direction left-to-right; by similarity)
- Ovis aries (Sheep): CYP17A1, Steroid 17-alpha-hydroxylase/17,20 lyase (Q29497; physiological direction left-to-right; by similarity)
- Pan troglodytes (Chimpanzee): CYP17A1, Steroid 17-alpha-hydroxylase/17,20 lyase (Q8HYN1; physiological direction left-to-right; by similarity)
- Papio cynocephalus (Yellow baboon): CYP17A1, Steroid 17-alpha-hydroxylase/17,20 lyase (Q8HYN0; physiological direction left-to-right; by similarity)
- Papio hamadryas ursinus (Chacma baboon): CYP17A1, Steroid 17-alpha-hydroxylase/17,20 lyase (Q9GLD2; physiological direction left-to-right; by similarity)
- Peromyscus leucopus (White-footed mouse): Cyp17a1, Steroid 17-alpha-hydroxylase/17,20 lyase (Q91Z85; physiological direction left-to-right; by similarity)
- Rattus norvegicus (Rat): Cyp17a1, Steroid 17-alpha-hydroxylase/17,20 lyase (P11715; physiological direction left-to-right; by similarity)
- Sus scrofa (Pig): CYP17A1, Steroid 17-alpha-hydroxylase/17,20 lyase (P19100; physiological direction left-to-right; by similarity)

Literature: PMID:9452426
